MNXR173173: Adenosine ribohydrolase

Reaction: adenosine (MNXM1105760) + H2O (WATER) = adenine (MNXM168) + beta-D-ribofuranose (MNXM3548)
Mass and charge balanced.
Compounds:
- adenosine (MNXM1105760; chebi:16335), C10H13N5O4, charge 0, SMILES NC1=NC=NC2=C1N=CN2[C@@H]1O[C@H](CO)[C@@H](O)[C@H]1O
- H2O (WATER; mnx:WATER), H2O, charge 0, SMILES [H]O[H]
- adenine (MNXM168; chebi:16708), C5H5N5, charge 0, SMILES NC1=C2N=CNC2=NC=N1
- beta-D-ribofuranose (MNXM3548; chebi:47002), C5H10O5, charge 0, SMILES OC[C@H]1O[C@@H](O)[C@H](O)[C@@H]1O
EC numbers: 3.2.2.1 (purine nucleosidase); 3.2.2.7 (adenosine nucleosidase)

The same reaction in each source database:
- ModelSEED rxn15162 (Adenosine ribohydrolase; ANase; Adenosinase; N-ribosyladenine ribohydrolase; R01245; adenosine hydrolase; adenosine nucleosidase; adenosine ribohydrolase): H2O + Adenosine = Adenine + beta-D-Ribofuranose
- ModelSEED rxn37585 (N-ribosyladenine ribohydrolase; ADENOSINE-NUCLEOSIDASE-RXN.e.plantexp.CPD0-1108; ANase; Adenosinase; Adenosine ribohydrolase; adenosine hydrolase; adenosine nucleosidase; adenosine ribohydrolase): H2O + Adenosine = Adenine + beta-D-Ribofuranose
- ModelSEED rxn37586 (N-ribosyladenine ribohydrolase; ADENOSINE-NUCLEOSIDASE-RXN.w.plantexp.CPD0-1108; ANase; Adenosinase; Adenosine ribohydrolase; adenosine hydrolase; adenosine nucleosidase; adenosine ribohydrolase): H2O + Adenosine = Adenine + beta-D-Ribofuranose
